Ucn3 (MGI:MGI:1932970)
Organism: Mus musculus
Type: Gene Ontology causal activity model

Annotated activities:
- Ucn3 acts causally upstream of or within neuropeptide signaling pathway [PMID 11416224]
- Ucn3 acts causally upstream of or within adenylate cyclase-activating G protein-coupled receptor signaling pathway [PMID 11416224]
- Ucn3 has neuropeptide hormone activity [PMID 11416224]
- Ucn3 has protein binding; input Il10rb [PMID 11416224]